# integrin, beta 2 subunit (complement component 3 receptor 3 and 4 subunit)
Class: catalytic receptor
Family: Integrins
Genes: human ITGB2; mouse Itgb2; rat Itgb2

Ligands:
1. rovelizumab (antibody, binding, selective; human; PMID 9784282, 11140880)